# SPATS2L
Organism: Homo sapiens
Identifier: Q9NUQ6
Protein name: SPATS2-like protein

Regulation collected from pathway and interaction resources:
ESR1 (Estrogen receptor) regulates transcription of SPATS2L [HTRIdb, PAZAR, ReMap, DoRothEA confidence B; PMID 18414489]
FOXP3 (Forkhead box protein P3) regulates transcription of SPATS2L [HTRIdb; PMID 20554955]

Intercellular roles and location: intracellular